Possible Homo sapiens genes, matched automatically to the figure's text: IRF7, CGAS, IFNG, RGMB, MTOR, PSMB4, TLR4, TLR9

Caption: An overview of mechanisms of how gut microbiota increases the efficiency of immunotherapies. A ICIs. LGG activates cGAS/STING pathway in DCs, promoting CD8+ T cell and NK cell activation; Inosine binds to A2 AR on T cells, promoting the activation of TH1 cells; C. cateniformis reduces the expression of PD-L2 in DCs; B. breve and E. hirae share antigenic similarities with tumors, enhancing the cross-reactive response of CD8+ T cells. B CAR-T therapy. SCFAs activate mTOR and inhibit the activity of deacetylases. C CpG-ODN immunotherapy: CpG-ODN activates the TLR9 receptor on myeloid cells, triggering a Th1-type immune response. Gut microbiota binds to the TLR4, increasing cytokine production and the efficacy of CpG-ODN immunotherapy. D OVs: OVs target tumor cells, promoting ICD. Bifidobacterium have similar antigen with tumor cells, triggering the cross-reactive effects. LGG, Lactobacillus rhamnosus GG; A2 AR, adenosine A2 A receptor; C. cateniformis, Coprobacillus cateniformis; RGMb, repulsive guidance molecule b; B.breve, Bifidobacterium breve; E. hirae,Enterococcus hirae; mTOR, mammalian target of rapamycin; TLR, toll-like receptor; OV,oncolytic virus; ICD, immunogenic cell death; TAAs, tumor-associated antigens; PAMPs, pathogen-associated molecular patterns; DAMPs, damage-associated molecular patterns
Paper: Combination strategies of gut microbiota in cancer therapy through metabolic reprogramming and immune remodeling. Lixuan Wang, et al. Cell Commun Signal. 2025;23(NA). PMC12139130, F2
Pathway figure: An overview of mechanisms of how gut microbiota increases the efficiency of immunotherapies
